A biochemical reaction

[Equation]
cis-3,4-Leucopelargonidin + NADPH + H+ <=> Afzelechin + NADP+ + H2O

[Compounds]
H2O (C00001, H2O)
NADPH (C00005, C21H30N7O17P3)
NADP+ (C00006, C21H29N7O17P3)
H+ (C00080, H)
cis-3,4-Leucopelargonidin (C03648, C15H14O6)
Afzelechin (C09320, C15H14O5)

[Substrate-product pairs]
NADPH / NADP+ (RC00001)
cis-3,4-Leucopelargonidin / Afzelechin (RC01552)

[Pathways]
Flavonoid biosynthesis (map00941)
Biosynthesis of secondary metabolites (map01110)

The reaction described above: (2R,3S)-afzelechin:NADP+ 4-oxidoreductase
KEGG reaction R06615

[Enzymes]
leucoanthocyanidin reductase (EC 1.17.1.3)

[Orthologs]
leucoanthocyanidin reductase (LAR, K13081)

[Comment]
leucoanthocyanidin reductase
possibly intermediate (quinone methide)
